bbs9 (ZFIN:ZDB-GENE-081027-4)
GO-CAM causal activity model. Organism: Danio rerio.

Annotated activities:
- bbs9 acts causally upstream of or within gastrulation [PMID 20498079]
- bbs9 acts causally upstream of or within retina layer formation [PMID 22479622]
- bbs9 acts causally upstream of or within pronephros development [PMID 25742415]
- bbs9 acts causally upstream of or within neural tube closure [PMID 22479622]
- bbs9 acts causally upstream of or within cilium assembly [PMID 22479622]
- bbs9 acts causally upstream of or within renal filtration [PMID 25742415]
- bbs9 acts causally upstream of or within eye development [PMID 22479622]